# Protein CBFA2T3 (gene CBFA2T3, UniProt O75081, HMDBP14070); also called MTG8-related protein 2, Myeloid translocation gene on chromosome 16 protein, Zinc finger MYND domain-containing protein 4, hMTG16

Organism: Homo sapiens
Specific function: Transcriptional corepressor which facilitates transcriptional repression via its association with DNA-binding transcription factors and recruitment of other corepressors and histone-modifying enzymes (PubMed:12559562, PubMed:15203199). Can repress the expression of MMP7 in a ZBTB33-dependent manner (PubMed:23251453). Reduces the protein levels and stability of the transcriptinal regulator HIF1A; interacts with EGLN1 and promotes the HIF1A prolyl hydroxylation-dependent ubiquitination and proteasomal degradation pathway (PubMed:25974097). Contributes to inhibition of glycolysis and stimulation of mitochondrial respiration by down-regulating the expression of glycolytic genes including PFKFB3, PFKFB4, PDK1, PFKP, LDHA and HK1 which are direct targets of HIF1A (PubMed:23840896, PubMed:25974097). Regulates the proliferation and the differentiation of erythroid progenitors by repressing the expression of TAL1 target genes (By similarity). Plays a role in granulocyte differentiation (PubMed:15231665).Isoform 2 functions as an A-kinase-anchoring protein (PubMed:11823486).
Domains: zf-MYND (PF01753), TAFH (PF07531), NHR2 (PF08788)

## Associated metabolites
Prolyl

## Gene Ontology
Biological process: granulocyte differentiation; negative regulation of glycolysis; positive regulation of proteasomal ubiquitin-dependent protein catabolic process; regulation of aerobic respiration; transcription, DNA-dependent; response to hypoxia; negative regulation of cell proliferation; negative regulation of transcription, DNA-dependent
Cellular component: nucleoplasm; Golgi membrane; nucleus; nucleolus
Molecular function: metal ion binding; transcription corepressor activity

## References
PMID 15489334, PMID 19690332, PMID 16959974, PMID 15470020, PMID 16815842, PMID 11823486, PMID 11533236, PMID 23186163, PMID 24275569, PMID 23251453, PMID 9596646, PMID 9790752, PMID 10995019, PMID 11224496, PMID 12183414, PMID 12559562, PMID 15231665, PMID 15203199, PMID 15676213, PMID 16616331, PMID 20138877, PMID 23840896, PMID 25974097